Curated chemical-gene interactions, Comparative Toxicogenomics Database
Organism: Homo sapiens

Effects on cell and tissue processes:
- the compound results in increased negative regulation of NF-kappaB transcription factor activity, in HEK293 Cells (PMID 24467387)

Compound: canthin-6-one (MeSH C453379)
